# Ppap2a, phosphatidic acid phosphatase type 2A (Mus musculus)

Lipid-related gene in the LIPID MAPS Proteome Database (LMP001705). Gene ID 19012. UniProt Q61469.

Synonyms: Hic53; Hpic53; LPP-1; LPP1; PAP-2a; PAP2-alpha; PAP2a; mPAP
Alternate names: lipid phosphate phosphohydrolase 1; 35 kDa PAP; phosphatidic acid phosphatase 2a; hydrogen peroxide inducible protein 53; phosphatidate phosphohydrolase type 2a
Map Location: 13 D2.2 13
EC Number: 3.1.3.4
Catalytic Activity: A 1,2-diacylglycerol 3-phosphate + H(2)O = a 1,2-diacyl-sn-glycerol + phosphate.
Function: Broad-specificity phosphohydrolase that dephosphorylates exogenous bioactive glycerolipids and sphingolipids. Catalyzes the conversion of phosphatidic acid (PA) to diacylglycerol (DG). In addition it hydrolyzes lysophosphatidic acid (LPA), diacyl glycerol pyrophosphate (DGPP), ceramide-1-phosphate (C-1-P) and sphingosine-1-phosphate (S-1-P). The relative catalytic efficiency is LPA > PA > C-1-P > S-1-P.
Induction: Moderately, by hydrogen peroxide, calcium ionophore and dexamethasone. {ECO:0000269 PubMed:7556647}.
Ptm: N-glycosylated. Contains high-mannose oligosaccharide.
Similarity: Belongs to the PA-phosphatase related phosphoesterase family. {ECO:0000305}.
Subcellular Location: Cell membrane; Multi-pass membrane protein. Note=Found predominantly in plasma membrane.
Subunit: Homodimer. This complex seems not to be involved in substrate recognition, it may confer only structural or functional stability. {ECO:0000269 PubMed:14725715}.
Tissue Specificity: Highly expressed in kidney and lung. Almost undetectable in brain, heart, bone, muscle or spleen.
KEGG pathways: Fat digestion and absorption; Fc gamma R-mediated phagocytosis; Sphingolipid metabolism
GO function: phosphatidate phosphatase activity (ISS)
GO process: ceramide metabolic process (TAS); diacylglycerol biosynthetic process (TAS); protein dephosphorylation (IDA); signal transduction (TAS); sphingosine metabolic process (TAS)
GO component: extracellular vesicular exosome (IEA); integral component of plasma membrane (TAS); membrane (ISS); plasma membrane (TAS)
Domains: Lipid phosphate phosphohydrolase 1; Phosphatidic acid phosphatase type 2/haloperoxidase